Organism: Rattus norvegicus
Source: PhosphoSitePlus kinase-substrate dataset
Notation: residue and position, then seven residues on each side, with modifiable residues in lower case

Substrates (2):
- Grm5 (glutamate metabotropic receptor 5): S839 VRSAFTTstVVRMHV (in vitro, human kinase)
- Ndrg2 (NDRG family member 2): S332 LsRsRtAsLtsAAsI (in vitro, mouse kinase)

Kinase: Prkcq (protein kinase C, theta)
